LPS lipid A biosynthesis in Neisseria meningitidis serogroup B (strain ATCC BAA-335 / MC58)

Class: Bacterial outer membrane biogenesis

Member: Bifunctional protein GlmU, gene glmU (NMB0038), UniProt Q9K1P3, EC 2.7.7.23, 2.3.1.157
  alpha-D-glucosamine 1-phosphate + acetyl-CoA = N-acetyl-alpha-D-glucosamine 1-phosphate + CoA + H(+) [RHEA:13725]
  N-acetyl-alpha-D-glucosamine 1-phosphate + UTP + H(+) = UDP-N-acetyl-alpha-D-glucosamine + diphosphate [RHEA:13509]
  Cofactors: Mg(2+)
  Location: Cytoplasm
  Evidence for the pathway: by sequence model
Member: Lipid-A-disaccharide synthase, gene lpxB (NMB0199), UniProt Q9K1F5, EC 2.4.1.182
  a lipid X + a UDP-2-N,3-O-bis[(3R)-3-hydroxyacyl]-alpha-D-glucosamine = a lipid A disaccharide + UDP + H(+) [RHEA:67828]
Member: UDP-3-O-acylglucosamine N-acyltransferase, gene lpxD (NMB0180), UniProt P95377, EC 2.3.1.191
  a UDP-3-O-[(3R)-3-hydroxyacyl]-alpha-D-glucosamine + a (3R)-hydroxyacyl-[ACP] = a UDP-2-N,3-O-bis[(3R)-3-hydroxyacyl]-alpha-D-glucosamine + holo-[ACP] + H(+) [RHEA:53836]
  Function: Catalyzes the N-acylation of UDP-3-O-acylglucosamine using 3-hydroxyacyl-ACP as the acyl donor. Is involved in the biosynthesis of lipid A, a phosphorylated glycolipid that anchors the lipopolysaccharide to the outer membrane of the cell.
  Evidence for the pathway: by sequence model
